CELSR1: pathway-derived functional interactions
Reactome functional interaction network. Organism: Homo sapiens.

CELSR1 is acted on by [catalysis, same complex, shared input] CTNNB1.
CELSR1 is functionally linked, without direction, to [same complex, shared input] ACTA1, ACTA2, ACTB, ACTBL2, ACTC1, ACTG1, ACTG2, CTNNA2.
CELSR1 is functionally linked, without direction, to [same complex] CTNNA1, CTNNA3, CTNNAL1.
CELSR1 is functionally linked, without direction, to [shared input] CDH1, CDH10, CDH11, CDH12, CDH13, CDH15, CDH16, CDH17, CDH18, CDH19, CDH20, CDH22, CDH23, CDH24, CDH3, CDH4, CDH5, CDH6, CDH7, CDH8, CDH9, CDHR1, CDHR2, CELSR2, CELSR3, DCHS1, FAT1, FAT2, PCDH1, PCDH10, PCDH11X, PCDH11Y, PCDH12, PCDH15, PCDH20, PCDH7, PCDH8, PCDH9, PCDHA1, PCDHA10, PCDHA11, PCDHA12, PCDHA13, PCDHA2, PCDHA3, PCDHA4, PCDHA5, PCDHA6, PCDHA7, PCDHA8, PCDHA9, PCDHAC1, PCDHAC2, PCDHB1, PCDHB10, PCDHB11, PCDHB12, PCDHB13, PCDHB14, PCDHB15, PCDHB16, PCDHB2, PCDHB3, PCDHB4, PCDHB5, PCDHB6, PCDHB7, PCDHB8, PCDHGA1, PCDHGA10, PCDHGA11, PCDHGA12, PCDHGA2, PCDHGA3, PCDHGA5, PCDHGA6, PCDHGA7, PCDHGA8, PCDHGB1, PCDHGB2, PCDHGB4, PCDHGB6, PCDHGB7, PCDHGC3, PCDHGC4, PCDHGC5.